Organism: Homo sapiens

Ligands in cell-cell communication lists:
- SST (Somatostatin): listed by Baccin 2019 (via LIANA), CellCall (via LIANA), CellChatDB (via LIANA), CellChatDB v2, CellPhoneDB v5, CellTalkDB, Cellinker (via LIANA), ConnectomeDB2025, Guide to Pharmacology (via LIANA), HPMR (via LIANA), LIANA consensus, LRdb, NicheNet v1, NicheNet v2, OmniPath ligrecextra, Pavlicev 2017, Qiao 2014, Ramilowski 2015, connectomeDB2020, iTALK; SOMATOSTATIN signalling; secreted signaling; KEGG: hsa04080; Signaling by Somatostatin; ligand-receptor; secreted ligand; literature supported; stimulation; PMID 7908405, 8769372, 9784130, 9650799, 10598788, 9600011, 15333679, 7988476, 11520208, 9724791, 9652348
- CORT (Cortistatin): listed by Baccin 2019 (via LIANA), CellChatDB (via LIANA), CellChatDB v2, CellPhoneDB v5, CellTalkDB, Cellinker (via LIANA), ConnectomeDB2025, Guide to Pharmacology (via LIANA), LIANA consensus, LRdb, NicheNet v1, NicheNet v2, OmniPath ligrecextra, Pavlicev 2017, Qiao 2014, Ramilowski 2015, connectomeDB2020, iTALK; SOMATOSTATIN signalling; secreted signaling; KEGG: hsa04080; Signaling by Somatostatin; ligand-receptor; secreted ligand; literature supported; stimulation; PMID 9125122, 11011067, 9650799, 10598788, 15333679, 9205124
- UTS2B (Urotensin-2B): listed by CellChatDB (via LIANA), CellChatDB v2, Cellinker (via LIANA), ConnectomeDB2025, LIANA consensus, NicheNet v2; UROTENSIN signalling; secreted signaling; inferred from the human pair; PMID 31556942
- (-)-Morphine: listed by MetaLinksDB; metabolite binding; score 432
- 2-Arachidonyl Glycerol ether: listed by MetaLinksDB; metabolite binding; score 205
- AGT (Angiotensinogen): listed by NicheNet v1; predicted
- ANXA1 (Annexin A1): listed by NicheNet v1; predicted
- APLN (Apelin): listed by NicheNet v1; predicted
- APP (Amyloid-beta precursor protein): listed by NicheNet v1; predicted
- Acetaldehyde: listed by MetaLinksDB; metabolite binding; score 322
- Acetylcholine: listed by MetaLinksDB; metabolite activation; score 921
- Adenosine: listed by MetaLinksDB; metabolite binding; score 921
- Alfentanil: listed by MetaLinksDB; metabolite binding; score 273
- Amitriptyline: listed by MetaLinksDB; metabolite binding; score 286
- Amoxapine: listed by MetaLinksDB; metabolite binding; score 214
- Amphetamine: listed by MetaLinksDB; metabolite binding; score 337
- Anandamide: listed by MetaLinksDB; metabolite binding; score 211
- C3 (Complement C3): listed by NicheNet v1; predicted
- C5 (Complement C5): listed by NicheNet v1; predicted
- CCL19 (C-C motif chemokine 19): listed by NicheNet v1; predicted
- CCL20 (C-C motif chemokine 20): listed by NicheNet v1; predicted
- CCL21 (C-C motif chemokine 21): listed by NicheNet v1; predicted
- CCL25 (C-C motif chemokine 25): listed by NicheNet v1; predicted
- CCL27 (C-C motif chemokine 27): listed by NicheNet v1; predicted
- CCL28 (C-C motif chemokine 28): listed by NicheNet v1; predicted
- CCL5 (C-C motif chemokine 5): listed by NicheNet v1; predicted
- CXCL10 (C-X-C motif chemokine 10): listed by NicheNet v1; predicted
- CXCL11 (C-X-C motif chemokine 11): listed by NicheNet v1; predicted
- CXCL12 (Stromal cell-derived factor 1): listed by NicheNet v1; predicted
- CXCL13 (C-X-C motif chemokine 13): listed by NicheNet v1; predicted
- CXCL16 (C-X-C motif chemokine 16): listed by NicheNet v1; predicted
- CXCL2 (C-X-C motif chemokine 2): listed by NicheNet v1; predicted
- CXCL3 (C-X-C motif chemokine 3): listed by NicheNet v1; predicted
- CXCL5 (C-X-C motif chemokine 5): listed by NicheNet v1; predicted
- CXCL6 (C-X-C motif chemokine 6): listed by NicheNet v1; predicted
- CXCL9 (C-X-C motif chemokine 9): listed by NicheNet v1; predicted
- Carvedilol: listed by MetaLinksDB; metabolite binding; score 274
- Chlorpromazine: listed by MetaLinksDB; metabolite binding; score 267
- Ciprofloxacin: listed by MetaLinksDB; metabolite binding; score 282
- Clenbuterol: listed by MetaLinksDB; metabolite binding; score 276
- Cyclohexylamine: listed by MetaLinksDB; metabolite binding; score 307
- D-Mannose: listed by MetaLinksDB; metabolite binding; score 322
- Desipramine: listed by MetaLinksDB; metabolite binding; score 280
- Dopamine: listed by MetaLinksDB; metabolite binding; score 944
- GAL (Galanin peptides): listed by NicheNet v1; predicted
- Glycine: listed by MetaLinksDB; metabolite binding; score 351
- HEBP1 (Heme-binding protein 1): listed by NicheNet v1; predicted
- Histamine: listed by MetaLinksDB; metabolite binding; score 935; metabolite activation
- INSL5 (Insulin-like peptide INSL5): listed by NicheNet v1; predicted
- KNG1 (Kininogen-1): listed by NicheNet v1; predicted
- MG(0:0/20:4(5Z,8Z,11Z,14Z)/0:0): listed by MetaLinksDB; metabolite binding; score 910
- NMS (Neuromedin-S): listed by NicheNet v1; predicted
- NMU (Neuromedin-U): listed by NicheNet v1; predicted
- NPB (Neuropeptide B): listed by NicheNet v1; predicted
- NPW (Neuropeptide W): listed by NicheNet v1; predicted
- NPY (Pro-neuropeptide Y): listed by NicheNet v1; predicted
- Norepinephrine: listed by MetaLinksDB; metabolite binding; score 932
- Nortriptyline: listed by MetaLinksDB; metabolite binding; score 286
- Oxymetazoline: listed by MetaLinksDB; metabolite binding; score 270
- PA(16:0/16:0): listed by MetaLinksDB; metabolite binding; score 322
- PDYN (Proenkephalin-B): listed by NicheNet v1; predicted
- PE(16:0/16:0): listed by MetaLinksDB; metabolite binding; score 322
- PENK (Proenkephalin-A): listed by NicheNet v1; predicted
- PF4 (Platelet factor 4): listed by NicheNet v1; predicted
- PMCH (Pro-MCH): listed by NicheNet v1; predicted
- PNOC (Prepronociceptin): listed by NicheNet v1; predicted
- POMC (Pro-opiomelanocortin): listed by NicheNet v1; predicted
- PPBP (Platelet basic protein): listed by NicheNet v1; predicted
- PPY (Pancreatic polypeptide prohormone): listed by NicheNet v1; predicted
- PYY (Peptide YY): listed by NicheNet v1; predicted
- Palmitic acid: listed by MetaLinksDB; metabolite binding; score 467; metabolite activation
- Polyoxyethylene 40 monostearate: listed by MetaLinksDB; metabolite binding; score 287
- Prazosin: listed by MetaLinksDB; metabolite binding; score 366
- Prostaglandin E1: listed by MetaLinksDB; metabolite binding; score 271
- Prostaglandin E2: listed by MetaLinksDB; metabolite binding; score 928
- RLN3 (Relaxin-3): listed by NicheNet v1; predicted
- Retinal: listed by MetaLinksDB; metabolite binding; score 322
- SAA1 (Serum amyloid A-1 protein): listed by NicheNet v1; predicted
- Serotonin: listed by MetaLinksDB; metabolite binding; score 928
- Tamsulosin: listed by MetaLinksDB; metabolite binding; score 325
- Thioproperazine: listed by MetaLinksDB; metabolite binding; score 275
- Thymidine: listed by MetaLinksDB; metabolite binding; score 205
- Trazodone: listed by MetaLinksDB; metabolite binding; score 209
- Trehalose: listed by MetaLinksDB; metabolite binding; score 322
- Valsartan: listed by MetaLinksDB; metabolite binding; score 417; metabolite activation
- beta-Ionone: listed by MetaLinksDB; metabolite binding; score 322

Receptor: SSTR5
Protein name: Somatostatin receptor type 5